Organism: Yersinia pestis bv. Antiqua (strain Antiqua)

Sub-pathway: CO(2) and NH(3) from urea (urease route)
Step 1 of 1: Urease subunit gamma, gene ureA (YPA_2392), UniProt Q1C5B5, EC 3.5.1.5
  urea + 2 H2O + H(+) = hydrogencarbonate + 2 NH4(+) [RHEA:20557]
  Location: Cytoplasm
  Evidence for the pathway: by sequence model
Step 1 of 1: Urease subunit alpha, gene ureC (YPA_2394), UniProt Q1C5B3, EC 3.5.1.5
  urea + 2 H2O + H(+) = hydrogencarbonate + 2 NH4(+) [RHEA:20557]
  Cofactors: Ni cation
  Location: Cytoplasm
  Evidence for the pathway: by sequence model

Pathway: urea degradation (nitrogen metabolism) in Yersinia pestis bv. Antiqua (strain Antiqua).
